Pathway figure: Diagrammatic presentation of cancer-promoting pathways regulated with NaHS treatment
Paper: Role of hydrogen sulfide donors in cancer development and progression. Ebenezeri Erasto Ngowi, et al. Int J Biol Sci. 2021;17(1):73-88. PMC7757040, Figure 4
Candidate Mus musculus genes, from OCR of the figure and alias matching: hs, Hif1a, Ldha, Jak2, Stat3, Mtor

Caption: The diagrammatic presentation of cancer-promoting pathways regulated with NaHS treatment. H2S donors stimulate HSP90, HIF-1α, AKT, LDHA, JAK-2, MAPK, KATP, cGMP, and NF-қB, but inhibit JNK pathway to exhibit tumor promoting effects. (HSP90: heat shock protein 90; HIF-1α: hypoxia-inducible factor 1 alpha; AKT: protein kinase B; LDHA: lactate dehydrogenase A; JAK-2: Janus kinase 2; MAPK: mitogen-activated protein kinase; KATP: ATP-sensitive potassium channels; cGMP: cyclic guanosine monophosphate; NF-кB: nuclear factor-kappa B; JNK: c-Jun N-terminal kinase).
